Listeria monocytogenes 10403S: enzymatic reactions outside pathways, EC 2.4

Source: 10403s_RastCyc

Reactions:
- a purine ribonucleoside + phosphate <=> a purine base + α-D-ribose-1-phosphate (EC 2.4.2.1; PNP-RXN)
   enzyme: Purine nucleoside phosphorylase (EC 2.4.2.1), encoded by LMRG_01003, LMRG_01100
- a purine ribonucleoside + arsenate <=> ribose-1-arsenate + a purine base (EC 2.4.2.1; RXN-7001)
   enzyme: Purine nucleoside phosphorylase (EC 2.4.2.1), encoded by LMRG_01100, LMRG_01003
- a pyrimidine nucleoside + phosphate + H+ <=> a pyrimidine base + α-D-ribose-1-phosphate (EC 2.4.2.2; PYRIMIDINE-NUCLEOSIDE-PHOSPHORYLASE-RXN)
   enzyme: Pyrimidine-nucleoside phosphorylase (EC 2.4.2.2), encoded by LMRG_01141
- phosphoribosyl-ATP + diphosphate <=> ATP + 5-phospho-α-D-ribose 1-diphosphate (EC 2.4.2.17; RXN-10968)
   enzyme: ATP phosphoribosyltransferase regulatory subunit (EC 2.4.2.17), encoded by LMRG_00251
   enzyme: ATP phosphoribosyltransferase catalytic subunit (EC 2.4.2.17), encoded by LMRG_00250
- N-acetylmuramoyl-L-alanyl-γ-D-glutamyl-L-lysyl- D-alanyl-D-alanine-diphosphoundecaprenol + UDP-N-acetyl-α-D-glucosamine <=> H+ + N-acetylmuramoyl-L-alanyl-D-glutamyl-L-lysyl-D-alanyl-D-alanine-diphosphoundecaprenyl-N-acetylglucosamine + UDP (EC 2.4.1.227; RXN-8976)
   enzyme: FIG047056: UDP-N-acetylglucosamine--N-acetylmuramyl-(pentapeptide) pyrophosphoryl-undecaprenol N-acetylglucosamine transferase (EC 2.4.1.227), encoded by LMRG_01184
- a N-acetylmuramoyl-pentapeptide-diphosphoundecaprenol + UDP-N-acetyl-α-D-glucosamine <=> a lipid II + UDP (EC 2.4.1.227; RXN-9672)
   enzyme: FIG047056: UDP-N-acetylglucosamine--N-acetylmuramyl-(pentapeptide) pyrophosphoryl-undecaprenol N-acetylglucosamine transferase (EC 2.4.1.227), encoded by LMRG_01184
- an ADP-D-ribosyl acceptor + NAD+ <=> an ADP-D-ribosyl acceptor + nicotinamide + H+ (EC 2.4.2.30; NAD+-ADP-RIBOSYLTRANSFERASE-RXN)
   enzyme: ADP-ribosylation, encoded by gap (LMRG_01789); located in cell wall (sensu Gram-positive Bacteria), extracellular space; evidence: experimental, PMID 18088303
- a guanine34 in tRNA + queuine + H+ <=> queuosine at position 34 of a tRNA + guanine (EC 2.4.2.29; QUEUOSINE-TRNA-RIBOSYLTRANSFERASE-RXN)
   enzyme: tRNA-guanine transglycosylase (EC 2.4.2.29), encoded by LMRG_01440
